Organism: Escherichia coli K-12
Assembly: Heteropentamer

Components:
- tauA (Taurine-binding periplasmic protein, UniProt Q47537), 1 copy
- tauB (Taurine import ATP-binding protein TauB, UniProt Q47538), 2 copies
- tauC (Taurine transport system permease protein TauC, UniProt Q47539), 2 copies

Ligands: Taurine (CHEBI:15891)
EC: 7.6.2.7
Rhea reactions: RHEA:14613
Evidence: biological system reconstruction evidence based on inference from background scientific knowledge used in manual assertion (ECO:0005547)
References: PMID 10781534, PMID 18634750

Complex: Taurine ABC transporter complex
Complex Portal accession: CPX-4312
Also called: TauABC complex

A sulfonate-sulfur utilization system required for the import of taurine (2-aminoethanesulfonic acid, CHEBI:15891) as a source of sulfur. The complex is expressed only under conditions of sulfate or cysteine starvation. Member of the ATP-binding cassette (ABC) transporter family, prokaryote-type (PK-type) subfamily.

Properties: ATP-binding cassette (ABC) transporters are integral membrane proteins that actively transport molecules across the lipid membrane against a concentration gradient, using the energy derived from the hydrolysis of ATP. ABC transporters are composed of two transmembrane domains (TMDs) which are the integral membrane proteins and two nucleotide binding domain (NBDs) proteins associated with the TMDs on one side of the membrane. The TMDs form the transport channel and consist of several membrane-spanning alpha-helices. The NBDs bind and hydrolyse ATP. ATP binding induces conformational changes in the NBDs, forcing them into closer contact and forming the characteristic nucleotide sandwich dimer. This then causes a conformational change in the TMDs which results in the opening of the transport channel. The PK-type ABC transporters are importers that require additional periplasmic binding proteins to recruit substrates from the extracellular space and deliver them to the core transporter. Typically each component in PK-type ABC transporters is a separate protein, arising from an individual gene in an operon coding for the complete transporter.

Gene Ontology: ATPase-coupled taurine transporter activity (GO:0015411); ATP binding (GO:0005524); cellular response to sulfur starvation (GO:0010438); taurine binding (GO:0030977); ATP-binding cassette (ABC) transporter complex, substrate-binding subunit-containing (GO:0055052); membrane (GO:0016020)